Penincillin biosynthesis in an organism that the file does not name
Subsystem of OptFlux repository model iWV1314, a genome-scale metabolic model of an organism that the file does not name. It holds 16 reactions and 16 genes.

1. Pyruvate decarboxylase (r1798), EC 4.1.1.43
   keto-phenylpyruvate_C9H8O3 ⇌ phenylacetaldehyde_C8H8O + CO2_CO2  (cytosol)
   Genes: AO090003000661

2. NADP-dependent aldehyde dehydrogenase (r1799), EC 1.2.1.5
   H2O_H2O + phenylacetaldehyde_C8H8O + NAD(+)_C21H27N7O14P2 ⇌ NADH_C21H29N7O14P2 + phenylacetate_C8H8O2  (cytosol)
   Genes: AO090009000222

3. Phenylacetyl-CoA ligase (r1803), EC 6.2.1.30
   phenylacetate_C8H8O2 + ATP_C10H16N5O13P3 + coenzyme A_C21H36N7O16P3S ⇌ AMP_C10H14N5O7P + phenylacetyl-CoA_C29H42N7O17P3S + diphosphate_H4O7P2  (cytosol)
   Genes: AO090012000579

4. Phenylacetyl-CoA ligase (r1802), EC 6.2.1.30
   phenylacetate_C8H8O2 + ATP_C10H16N5O13P3 + coenzyme A_C21H36N7O16P3S ⇌ AMP_C10H14N5O7P + phenylacetyl-CoA_C29H42N7O17P3S + diphosphate_H4O7P2  (cytosol)
   Genes: AO090001000200

5. Phenylacetyl-CoA ligase (r1801), EC 6.2.1.30
   phenylacetate_C8H8O2 + ATP_C10H16N5O13P3 + coenzyme A_C21H36N7O16P3S ⇌ AMP_C10H14N5O7P + phenylacetyl-CoA_C29H42N7O17P3S + diphosphate_H4O7P2  (cytosol)
   Genes: AO090701000311

6. Phenylacetyl-CoA ligase (r1800), EC 6.2.1.30
   phenylacetate_C8H8O2 + ATP_C10H16N5O13P3 + coenzyme A_C21H36N7O16P3S ⇌ AMP_C10H14N5O7P + phenylacetyl-CoA_C29H42N7O17P3S + diphosphate_H4O7P2  (cytosol)
   Genes: AO090011000620

7. Phenylacetyl-CoA ligase (r1804), EC 6.2.1.30
   phenylacetate_C8H8O2 + ATP_C10H16N5O13P3 + coenzyme A_C21H36N7O16P3S ⇌ AMP_C10H14N5O7P + phenylacetyl-CoA_C29H42N7O17P3S + diphosphate_H4O7P2  (cytosol)
   Genes: AO090102000062

8. Isopenicillin-N N-acyltransferase (r1807), EC 2.3.1.164
   phenylacetyl-CoA_C29H42N7O17P3S + isopenicillin N_C14H21N3O6S → L-2-aminoadipate_C6H11NO4 + penicillins_C9H11N2O4SR + coenzyme A_C21H36N7O16P3S  (cytosol)
   Genes: AO090038000545

9. N-(5-Amino-5-carboxypentanoyl)-L-cysteinyl-D-valine synthase (r1805), EC 6.3.2.26
   L-2-aminoadipate_C6H11NO4 + L-valine_C5H11NO2 + 3 ATP_C10H16N5O13P3 + L-cysteine_C3H7NO2S → 3 AMP_C10H14N5O7P + N-[L-5-amino-5-carboxypentanoyl]-L-cysteinyl-D-valine_C14H25N3O6S + 3 diphosphate_H4O7P2  (cytosol)
   Genes: AO090038000543

10. Isopenicillin-N synthase (r1806), EC 1.21.3.1
   oxygen + N-[L-5-amino-5-carboxypentanoyl]-L-cysteinyl-D-valine_C14H25N3O6S → 2 H2O_H2O + isopenicillin N_C14H21N3O6S  (cytosol)
   Genes: AO090038000544

11. Isopenicillin N-CoA epimerase (r1808), EC 5.1.1.17
   isopenicillin N_C14H21N3O6S → penicillin N_C14H21N3O6S  (cytosol)
   Genes: AO090102000584

12. Beta-lactamase (r1809), EC 3.5.2.6
   penicillins_C9H11N2O4SR → penicillanic acid_C8H11NO3S  (cytosol)
   Genes: AO090005000338

13. Beta-lactamase (r1810), EC 3.5.2.6
   penicillins_C9H11N2O4SR → penicillanic acid_C8H11NO3S  (cytosol)
   Genes: AO090010000330

14. Beta-lactamase (r1812), EC 3.5.2.6
   penicillins_C9H11N2O4SR → penicillanic acid_C8H11NO3S  (cytosol)
   Genes: AO090012000033

15. Beta-lactamase (r1811), EC 3.5.2.6
   penicillins_C9H11N2O4SR → penicillanic acid_C8H11NO3S  (cytosol)
   Genes: AO090010000427

16. Beta-lactamase (r1813), EC 3.5.2.6
   penicillins_C9H11N2O4SR → penicillanic acid_C8H11NO3S  (cytosol)
   Genes: AO090701000879